# 8-Dehydroxythienamycin <=> Thienamycin
KEGG reaction R10744

## Equation
8-Dehydroxythienamycin <=> Thienamycin

## Compounds
- Thienamycin (C06664, C11H16N2O4S)
- 8-Dehydroxythienamycin (C17368, C11H16N2O3S)

## Pathways
- Carbapenem biosynthesis (map00332)

## Comment
- unclear reaction
